Curated chemical-gene interactions, Comparative Toxicogenomics Database
Organism: organism not stated

The compound results in decreased activity of protein:
- AR (PMID 22664485)
- THRB (PMID 20410157)

The compound results in increased expression of mRNA:
- NR3C1 (PMID 24518828)

Interactions in context:
- the compound inhibits the reaction [AR protein binds to NCOA1 protein] (PMID 22664485)
- the compound inhibits the reaction [Dihydrotestosterone promotes the reaction [AR protein binds to AR protein]] (PMID 22172556)
- the compound inhibits the reaction [[Dihydrotestosterone promotes the reaction [AR protein binds to AR protein]] which results in increased activity of AR protein] (PMID 22172556)
- the compound inhibits the reaction [Dihydrotestosterone results in increased activity of AR protein] (PMID 22172556)
- the compound promotes the reaction [AR protein binds to NCOR1 protein] (PMID 23831764)
- the compound promotes the reaction [AR protein binds to NCOR2 protein] (PMID 23831764)
- HBEGF protein inhibits the reaction [the compound results in increased cleavage of and results in increased activity of CASP3 protein] (PMID 22048644)
- HBEGF protein inhibits the reaction [the compound results in increased cleavage of and results in increased activity of CASP7 protein] (PMID 22048644)
- HBEGF protein inhibits the reaction [the compound results in increased cleavage of and results in increased activity of CASP9 protein] (PMID 22048644)

Compound: cypermethrin (MeSH C017160)
